Relations of Homo sapiens PPIA in HumanCyc, through Pathway Commons
The pairs below are inferred automatically from reactions and complexes. Any citations are for those, not for the pair itself.

PPIA controls consumption of peptidylproline (omega=180).
PPIA controls production of peptidylproline (omega=0).